nicotinic acetylcholine receptor, invertebrate
KEGG ortholog K05312
Symbol: CHRNN

Functional classification
  KEGG Orthology (KO) > Brite Hierarchies > Protein families: signaling and cellular processes > Ion channels
  Ion channels > Ligand-gated channels > Acetylcholine (nicotinic)

Genes in model organisms
  Drosophila melanogaster (fruit fly): nAChRbeta1, nAChRbeta3, nAChRalpha4, nAChRalpha3, nAChRalpha7, nAChRalpha5, nAChRalpha6, nAChRalpha1, NtR, nAChRbeta2, nAChRalpha2
  Caenorhabditis elegans (nematode): acr-19, lev-8, acr-9, acr-11, lev-1, lgc-31, unc-38, acr-16, acr-15, acr-21, lgc-30, acr-2, acr-3, acr-12, acr-10, acr-14, unc-29, acr-7, unc-63, eat-2, acr-25, acr-8, acr-6

Cross-references
  GO: 0004889 0015464
  TC: 1.A.9.1

References
  Ballivet M et al. Nicotinic acetylcholine receptors in the nematode Caenorhabditis elegans. J Mol Biol 258:261-9 (1996) PMID:8627624
